SynGO synapse annotation of GeneID_100533221
Organism: Aplysia californica
Type: Gene Ontology causal activity model
Rationale: CPEB, and specifically synaptic CPEB, is needed for long-term facilitation (LTF) in Aplysia, as evidenced by inhibition of CPEB expression using an antisense oligo. Note that Aplysia has probably only one CPEB family member, i.e., it is not self-evident that the functional orthologue of ApCPEB (in this instance) is CPEB3 rather than CPEB1 or CPEB4.. Experimental description: Aplysia californica
Gene products: GeneID_100533221

Annotated activities:
1. activity of GeneID_100533221 [RNAi, electrophysiology assay, field potential recording: PMID 14697206]
   part of: regulation of translation at synapse, modulating synaptic transmission (occurs in serotonergic synapse (part of brain)) [PMID 14697206]